LncRNAs in ER stress-driven HCC progression
Deciphering the nexus between long non-coding RNAs and endoplasmic reticulum stress in hepatocellular carcinoma: biomarker discovery and therapeutic horizons. Himanshi Goyal, et al. Cell Death Discov. 2024;10(NA). PMC11502918, F6

A GAS5 inhibits the proliferation and induces apoptosis of HepG2 cells in a CHOP- dependent pathway (B) PERK inhibits RMRP to induce apoptosis in HCC cells via BcL-2/caspase 3 pathway (C) PERK activates GOLGA2P10 in a CHOP-dependent manner to exert a protective effect for tumor cells via activating apoptosis. D Sorafenib causes activation of ZFAS1 via PERK/ATF4 pathway (E) MEG3 overexpression activates ER stress which further upregulates NF-KB signaling inducing apoptosis and impedes tumorigenesis (F) NEATv1 inhibits ERK pathway and activates AKT via SOD2 which confers sorafenib and Lenvatinib resistance with sensitivity to capivasertib. (Created with Biorender. com)

Possible Homo sapiens genes, matched automatically to the figure's text: GAS5, MEG3, ATF4, NDUFA13, GOLGA2P10, BAD, RMRP, SOD2
